Organism: not recorded

Subunits:
Novel protein similar to vertebrate pyridoxal (Pyridoxine, vitamin B6) kinase (PDXK) (pdxkb, UniProt B8A4Q2)
Pyridoxal (pyridoxine, vitamin B6) kinase a (pdxka, UniProt B0S7H1)

Reactions catalysed:
Adenosine triphosphate + Pyridoxal => Adenosine diphosphate + Pyridoxal 5'-phosphate
Pyridoxine + Adenosine triphosphate => Pyridoxine 5'-phosphate + Adenosine diphosphate
Adenosine triphosphate + Pyridoxamine => Adenosine diphosphate + Pyridoxamine 5'-phosphate

Enzyme or complex: Pyridoxal kinase